CAMK2
Organism: Homo sapiens
Source: kinase.com, family

Members (4):
CAMK2A, CAMK2B, CAMK2D, CAMK2G